Reaction catalysed:
- (E)-4-coumarate + UDP-alpha-D-glucose = 4-O-(beta-D-glucosyl)-trans-4-coumarate + UDP + H(+)
Rhea reactions: (E)-4-coumarate + UDP-alpha-D-glucose = 4-O-(beta-D-glucosyl)-trans-4-coumarate + UDP + H(+) (RHEA:21636)

Swiss-Prot proteins (2 in 1 organisms):
- Arabidopsis thaliana (Mouse-ear cress): UGT72E2 (Q9LVR1), UGT72E3 (O81498)

This is EC 2.4.1.126, hydroxycinnamate 4-beta-glucosyltransferase.
Class: Transferases (EC 2.-.-.-) > Glycosyltransferases (EC 2.4.-.-) > Hexosyltransferases (EC 2.4.1.-)
Comments:
- Acts on 4-coumarate, ferulate, caffeate and sinapate, forming a mixture of 4-glucosides and glucose esters (cf. EC 2.4.1.120).
